Curated chemical-gene interactions, Comparative Toxicogenomics Database
Organism: Oryzias latipes

The compound results in increased activity of protein:
- ESR1 (PMID 22000336)

The compound results in increased expression of mRNA:
- ESR1 (PMID 34725835)

The compound results in increased expression of protein:
- VTG1 (PMID 34725835)

Interactions in context:
- the compound inhibits the reaction [11-ketotestosterone results in increased expression of AR mRNA] (PMID 34725835)

Effects on cell and tissue processes:
- the compound results in decreased oviposition, in Ovum (PMID 34725835)

Compound: Estrone (MeSH D004970)
